Protein: Lrp1 (low density lipoprotein receptor-related protein 1)
Species: Mus musculus
Database: PhosphoSitePlus regulatory sites
Protein type: Cell surface; Membrane protein, integral; Motility/polarity/chemotaxis; Receptor, misc.
UniProt: Q91ZX7

Modified sites with a known effect (2):
- Y4474 phosphorylation: VEIGNPTyKMYEGGE | function: activity, induced; molecular association, regulation | protein binding: RAB8A (induced) | PMID 30208326
- Y4508 phosphorylation: TNFTNPVyATLYMGG | function: activity, induced; receptor internalization, induced; molecular association, regulation | process: cell cycle regulation; signaling pathway regulation | protein binding: CSK (induced); RAB8A (induced) | note: regulates Akt/mTOR in inflammation | PMID 20724593; 30208326
